Calcineurin Targets Involved in Stress Survival and Fungal Virulence
Calcineurin Targets Involved in Stress Survival and Fungal Virulence. Hee-Soo Park, et al. PLoS Pathog. 2016 Sep;12(9):e1005873. PMC5017699, F8

The calcineurin signaling network is branched to control distinct targets including Crz1, Lhp1, Puf4, and Pbp1 in different intracellular localizations (nucleus and PB/SGs) to evoke transcriptional and post-transcriptional programs necessary for Cryptococcus thermotolerance, virulence, and sexual reproduction (see ).

Possible Homo sapiens genes, matched automatically to the figure's text: CNA1
